NOXA1 (Homo sapiens): relations recorded in Comparative Toxicogenomics Database
Gene-to-gene relations here were derived automatically, often by joining two papers through a shared chemical. They need not mean that one gene acts on the other.

NOXA1 has its expression controlled by INS [PMID 28628672]; TGFB1 [PMID 30165855].
NOXA1 is affected by 17beta-estradiol [PMID 23019147, 30165855, 31614463]; 3-isobutyl-1-methyl-7H-xanthine [PMID 28628672]; N(alpha)-methyl-L-tryptophan [PMID 31054353]; N-methyl-4-phenylpyridinium [PMID 24810058]; arsenite(3-) [PMID 23974009]; bisphenol A [PMID 28628672]; cisplatin [PMID 27392435]; decabromodiphenyl ether [PMID 24834073]; dexamethasone [PMID 28628672]; gold molecular entity [PMID 34973136]; indometacin [PMID 28628672]; paracetamol [PMID 29067470]; rotenone [PMID 24810058]; silicon dioxide [PMID 25895662]; sunitinib [PMID 31533062]; valproic acid [PMID 29154799].